Candidate Homo sapiens genes, from OCR of the figure and alias matching: C3, VCAM1, CD68

Caption: Schematic representation of the effects of bindarit on post-status epilepticus brain injury. During the acute stage of SE, C3/C3aR-mediated BBB disruption contributes to cerebral edema. Besides, microglia activation induced by SE promote astrocytes to adopt a neurotoxic subtype, which facilitates C3 secretion to further promote pro-inflammatory microglia remodeling. This feedforward loop magnifies neurovascular inflammation and aggravates brain edema. On the chronic stage, the vicious cycle formed by C3/C3aR pathway triggers microglia-mediated synaptic pruning and causes cognitive dysfunction. However, bindarit markedly alleviates BBB breakdown, modifies the functional status of microglia to speed neuroinflammation resolution, and further mitigates synaptic elimination, thus ultimately improving brain edema and cognitive comorbidities
Paper: Bindarit attenuates brain injury and neuroinflammation in status epilepticus by disrupting C3/C3aR signaling and modulating microglia-astrocyte interactions. Jiancong Chen, et al. Cell Commun Signal. 2026;24(NA). PMC13217937, F11
Pathway figure: Effects of bindarit on post-status epilepticus brain injury
